Caption: Pathways in recipient-derived immune response. Primary event is the recognition of allo-antigens by T-lymphocytes via one of the indicated pathways. The direct pathway is activated by the recognition of MHC complexes with a foreign HLA-antigen (red) presented by donor APCs (red). The indirect pathway is activated when T-lymphocytes recognize processed allo-antigens presented by recipient APCs (green). The semi-direct pathway is activated when T-lymphocytes recognize allo-antigens presented on donor MHC on recipient APCs. In addition, non-HLA antigens might be involved, which are bound by “auto-antibodies”. This will lead to complement activation and T-lymphocyte activation. Activation of B-cells can be initiated by donor DCs and donor T-lymphocytes. All of the indicated pathways lead to activation of T-lymphocytes, which start to secrete pro-inflammatory cytokines such as IFN-γ. The secretion of IFN-γ recruits more immune cells, such as NK-cells and macrophages, and acts on SMCs. The proliferation of SMCs will ultimately result in proliferation of the intima and occlusion of the artery, which are the characteristics of CAV
Paper: Cardiac Allograft Vasculopathy: A Donor or Recipient Induced Pathology?. Patricia van den Hoogen, et al. J Cardiovasc Transl Res. 2015;8(2):106-116. PMC4382530, F2
Pathway figure: Pathways in recipient-derived immune response
